Curated chemical-gene interactions, Comparative Toxicogenomics Database
Organism: Homo sapiens

The compound affects the folding of protein:
- GH1 (PMID 11064379)

The compound affects the folding of protein modified form:
- PRNP (PMID 20936829)

Interactions in context:
- the compound inhibits the reaction [gamma-Aminobutyric Acid results in increased activity of GABBR1 protein] (PMID 10683198)
- the compound promotes the reaction [gamma-Aminobutyric Acid results in increased activity of [GABRA2 protein binds to GABRB1 protein]] (PMID 10683198)
- the compound promotes the reaction [Glycine Agents results in increased activity of GLRA1 protein] (PMID 10683198)

Compound: Trifluoroethanol (MeSH D014270)
